DCP1 (SGD:S000005509)
Organism: Saccharomyces cerevisiae S288C
Type: Gene Ontology causal activity model

Annotated activities:
- DCP1 has enzyme activator activity; input DCP2 [direct assay: PMID 16341225]
- DCP1 has mRNA binding [direct assay: PMID 11139489]
- DCP1 acts in deadenylation-dependent decapping of nuclear-transcribed mRNA [direct assay: PMID 11139489]
Other statements:
- DCP1 (located in P-body) [direct assay: PMID 12730603]
- DCP1 (located in P-body) [direct assay: PMID 23509072]
- DCP1 (located in cytoplasm) [direct assay: PMID 23706738]
- DCP1 (located in cytoplasmic side of membrane) [direct assay: PMID 27146487]
- DCP1 (located in nucleus) [direct assay: PMID 23706738]
- DCP1 (part of RNA decapping complex) [direct assay: PMID 12554866]